Organism: Homo sapiens
Source: PhosphoSitePlus regulatory sites

Modified sites with a known effect (3):
- K361 sumoylation: DSTLKKMkLEPNLGE | process: RNA splicing, altered; cell growth, induced | note: regulation of mRNA 3'-end processing- cleavage and polyadenylation | PMID 17923699
- K483 sumoylation: PKEEKVVkTESVLIK | process: RNA splicing, altered; cell growth, induced | note: regulation of mRNA 3'-end processing- cleavage and polyadenylation | PMID 17923699
- T1257 phosphorylation: VGEDAMKtPSPAAED | function: intracellular localization | process: cell growth, induced; transcription, induced | note: nuclear accumulation, TJ localization | PMID 28630428

Protein: SYMPK (symplekin scaffold protein)
Protein type: Motility/polarity/chemotaxis; RNA processing
UniProt: Q92797
